MNXR194522: reaction in the MetaNetX namespace

Reaction: L-alanine + kynurenate + H2O = pyruvate + L-kynurenine
Mass and charge balanced.
Compounds:
- L-alanine (MNXM1105732; chebi:57972), C3H7NO2, charge 0, SMILES C[C@H]([NH3+])C(=O)[O-]
- kynurenate (MNXM1113; chebi:58454), C10H6NO3, charge -1, SMILES O=C([O-])C1=NC2=C(C=CC=C2)C(O)=C1
- H2O (WATER; mnx:WATER), H2O, charge 0, SMILES [H]O[H]
- pyruvate (MNXM23; chebi:15361), C3H3O3, charge -1, SMILES CC(=O)C(=O)[O-]
- L-kynurenine (MNXM733142; chebi:57959), C10H12N2O3, charge 0, SMILES NC1=CC=CC=C1C(=O)C[C@H]([NH3+])C(=O)[O-]

The same reaction in each source database:
- Rhea 65916: L-kynurenine + pyruvate = kynurenate + L-alanine + H2O
